A lipid-related gene of Arabidopsis thaliana (LIPID MAPS Proteome Database).

GO function: hydrolase activity, acting on ester bonds (IEA)
GO process: lipid metabolic process (IEA)
Domains: Lipase, GDSL

This is AT4G18970, GDSL esterase/lipase (Arabidopsis thaliana).